Causal activity model. Organism: Homo sapiens.

1. serine C-palmitoyltransferase activity, enabled by serine palmitoyltransferase complex (made of SPTLC1, SPTLC2, SPTSSA) [direct assay: PMID 19416851]
   palmitoyl-CoA(4-) (located in cytoplasmic side of endoplasmic reticulum membrane) + L-serine zwitterion (located in cytosol (part of cytoplasmic side of endoplasmic reticulum membrane)) => 3-dehydrosphinganinium(1+) (located in cytoplasmic side of endoplasmic reticulum membrane) [PMID 19416851]
   occurs in: cytoplasmic side of endoplasmic reticulum membrane [PMID 19416851]
   part of: ceramide biosynthetic process (part of sphingomyelin biosynthetic process) [PMID 19416851]

2. 3-dehydrosphinganine reductase activity, enabled by KDSR [direct assay: PMID 36170811]
   3-dehydrosphinganinium(1+) (located in cytoplasmic side of endoplasmic reticulum membrane) => sphinganine(1+) (located in cytoplasmic side of endoplasmic reticulum membrane) [PMID 36170811]
   occurs in: cytoplasmic side of endoplasmic reticulum membrane [PMID 19416851]
   part of: ceramide biosynthetic process (part of sphingomyelin biosynthetic process) [PMID 16120614]

3. sphingosine N-acyltransferase activity, enabled by CERS1 [direct assay: PMID 17977534]
   fatty acyl-CoA(4-) (located in cytoplasmic side of endoplasmic reticulum membrane) + sphinganine(1+) (located in cytoplasmic side of endoplasmic reticulum membrane) => N-acylsphinganine (located in cytoplasmic side of endoplasmic reticulum membrane) [PMID 29632068]
   occurs in: cytoplasmic side of endoplasmic reticulum membrane [PMID 24782409]
   part of: ceramide biosynthetic process (part of sphingomyelin biosynthetic process) [PMID 36170811]

4. sphingolipid delta-4 desaturase activity, enabled by DEGS1 [mutant phenotype: PMID 30620338]
   N-acylsphinganine (located in cytoplasmic side of endoplasmic reticulum membrane) => N-acylsphingosine (located in cytoplasmic side of endoplasmic reticulum membrane) [PMID 30620338]
   occurs in: cytoplasmic side of endoplasmic reticulum membrane [PMID 16120614]
   part of: ceramide biosynthetic process (part of sphingomyelin biosynthetic process) [PMID 16120614]

5. sphingomyelin synthase activity, enabled by SGMS1 [direct assay: PMID 30242129]
   N-acylsphingosine (located in cytoplasmic side of trans-Golgi network membrane) + phosphatidylcholine(1+) (located in trans-Golgi network membrane) => sphingomyelin 18:1 (located in lumenal side of trans-Golgi network membrane) + 1,2-diacyl-sn-glycerol (located in cytoplasmic side of Golgi membrane) [PMID 30242129]
   occurs in: Golgi trans cisterna membrane [PMID 30242129]
   part of: sphingomyelin biosynthetic process (part of regulation of glucosylceramide biosynthetic process) [PMID 30242129]

6. ceramide transfer activity, enabled by CERT1 [direct assay: PMID 15596449]
   N-acylsphingosine (located in cytoplasmic side of endoplasmic reticulum membrane) => N-acylsphingosine (located in cytoplasmic side of trans-Golgi network membrane) [PMID 15596449]
   occurs in: endoplasmic reticulum-trans-Golgi network membrane contact site [PMID 39106189]
   part of: sphingomyelin biosynthetic process [PMID 39106189]

Gene products: CERS1, CERT1, DEGS1, KDSR, SGMS1, SPTLC1, SPTLC2, SPTSSA

Model: De novo sphingomyelin biosynthesis (CerS1)